MNXR149198: R05345

Reaction: all-trans-beta-carotene = echinenone
Not balanced or not checked.

The same reaction in each source database:
- KEGG R12179: beta-Carotene <=> Echinenone
- ModelSEED rxn03648 (R05345): beta-Carotene = Echinenone
